Summary figure of the switch from Pu.1 interaction with coactivators to corepressors caused by Runx1 deficiency
Runx1 Regulation of Pu.1 Corepressor/Coactivator Exchange Identifies Specific Molecular Targets for Leukemia Differentiation Therapy. Xiaorong Gu, et al. J Biol Chem. 2014 May 23;289(21):14881-14895. PMC4031539, F5

A summary figure of the switch from Pu.1 interaction with coactivators to corepressors caused by Runx1 deficiency. Two hours after cells were treated with tamoxifen to translocate Pu.1 into the nucleus, corepressors and coactivators co-immunoprecipitated (coIPed) with Pu.1 from PUER controls (empty vector pLenti6) and PUER shRunx1 cells were quantified by LC-MS/MS total spectra counts. For ease of interpretation, the tabular data (supplemental Tables S1–S3) are presented here in figure form as the gradient of color toward red (more enrichment in shRunx1 cells) or green (more enrichment in control cells). Clear double ring symbols are proteins that were not identified in any of the IP experiments, but which are linked to myeloid cancer pathogenesis by recurrent genetic abnormalities. The reproducibility of protein identification in three independent Pu.1 IP experiments is indicated by shapes of the protein symbols: not identified (clear double ring), identified once (circle), identified twice (diamond), and identified in all experiments (hexagon) (the figure was generated using Ingenuity Pathway Analysis).

Text mining of the figure suggests these Homo sapiens genes: SATB1, DNMT3A, BMI1, SIN3A, PRC1, SUV39H1, DMAP1, HAT1, SATB2, ZNF326, SIRT1, DNMT1, RUVBL1, MRGBP, PRMT1, RBBP4, RBBP7, RUVBL2, PRMT5, PHB2, CBX5, LBR, HDAC3, EPC1, CBX1, CARM1, SAP18, SAP30, GPS2, CORO2A, RUNX1, NCOA5, HDAC1, HDAC2, TAB2, REST, SMARCA1, SMARCC1, SMARCA2, ACTL6A, DDX21, TRIM28, SMARCC2, CHD4, CHD3, MBD2, SMARCB1, SMARCD3, MTA1, PARP1, SMARCA4, TLE2, TLE1, PBRM1, BAZ1A, SMARCE1, TLE3, KDM1A, MBD3, SMARCD2, TLE4, ACF
